One subsystem of iAB_RBC_283, a genome-scale metabolic model of Homo sapiens: 11 reactions and 7 genes.

1. NAD kinase, EC 2.7.1.23
   ATP + Nicotinamide adenine dinucleotide → ADP + H+ + Nicotinamide adenine dinucleotide phosphate  (cytosol)
   Genes: NADK [Nadk_AT1]

2. NADP nucleosidase, EC 3.2.2.6
   H2O + Nicotinamide adenine dinucleotide phosphate → ADPribose 2'-phosphate + H+ + Nicotinamide  (cytosol)

3. Purine nucleoside phosphorylase, EC 2.4.2.1
   Phosphate + N Ribosylnicotinamide ⇌ H+ + Nicotinamide + Alpha-D-Ribose 1-phosphate  (cytosol)
   Genes: ZNF384 [Np_AT1]

4. Nucleotide phosphatase, EC 2.4.2.1
   H+ + Nicotinate + Alpha-D-Ribose 1-phosphate → Nicotinate D-ribonucleoside + Phosphate  (cytosol)
   Genes: ZNF384 [Np_AT1]

5. Nicotinate D-ribonucleotide synthase (ATP), EC 2.7.1.173
   ATP + Nicotinate D-ribonucleoside → ADP + H+ + Nicotinate D-ribonucleotide  (cytosol)

6. Nicotinate-nucleotide adenylyltransferase, EC 2.7.7.18, 2.7.7.1
   ATP + H+ + Nicotinate D-ribonucleotide ⇌ Deamino-NAD+ + Diphosphate  (cytosol)
   Genes: NMNAT3 [Nmnat3_AT1]

7. Nicotinate-mononucleotide adenylyltransferase, EC 6.3.5.1
   ATP + Deamino-NAD+ + L-Glutamine + H2O → AMP + L-Glutamate + H+ + Nicotinamide adenine dinucleotide + Diphosphate  (cytosol)
   Genes: NADSYN1 [Nadsyn1_AT1]

8. 5'-nucleotidase, EC 3.1.3.5, 3.1.3.-
   H2O + Nicotinate D-ribonucleotide → Nicotinate D-ribonucleoside + Phosphate  (cytosol)
   Genes: NT5C2 [Nt5C2_AT1]

9. Nicotinamide-nucleotide adenylyltransferase, EC 2.7.7.18, 2.7.7.1
   ATP + H+ + NMN ⇌ Nicotinamide adenine dinucleotide + Diphosphate  (cytosol)
   Genes: NMNAT3 [Nmnat3_AT1]

10. Nicotinamide ribonucleotide phosphohydrolase, EC 3.1.3.5, 3.1.3.-
   H2O + NMN → Phosphate + N Ribosylnicotinamide  (cytosol)
   Genes: NT5C [Nt5C_AT1]

11. Ribosylnicotinamide kinase, EC 2.7.1.22
   ATP + N Ribosylnicotinamide → ADP + H+ + NMN  (cytosol)
   Genes: NMRK1 [Nrk1_AT1]

Subsystem: NAD Metabolism